A KEGG ortholog group

Pathways
Gastric cancer (map05226)

Diseases
Gastric cancer (H00018)

Functional classification
KEGG Orthology (KO) > Brite Hierarchies > Protein families: genetic information processing > Transcription factors
Transcription factors > Eukaryotic type > Helix-turn-helix > Homeo domain ANTP: HOXL

Name of this ortholog: homeobox protein CDX2
KEGG ortholog K22234
Symbol: CDX2

Genes in model organisms
Homo sapiens (human): CDX2
Mus musculus (house mouse): Cdx2
Rattus norvegicus (rat): Cdx2

References
Drummond F et al. Cloning and chromosome assignment of the human CDX2 gene. Ann Hum Genet 61:393-400 (1997) PMID:9459001
